# Etiocholanolone
KEGG compound C04373
Also called: 3alpha-Hydroxy-5beta-androstan-17-one; Etiocholan-3alpha-ol-17-one; 3alpha-Hydroxyetiocholan-17-one

Properties:
  Formula: C19H30O2
  Exact mass: 290.2246
  Mol weight: 290.44

Reactions:
  Etiocholanolone + NAD+ <=> 5beta-Androstane-3,17-dione + NADH + H+ (R04309, EC 1.1.1.152, 1.1.1.50)
  Etiocholanolone + NADP+ <=> 5beta-Androstane-3,17-dione + NADPH + H+ (R04310, EC 1.1.1.50)
  Etiocholanolone + UDP-glucuronate <=> Etiocholan-3alpha-ol-17-one 3-glucuronide + UDP (R04352, EC 2.4.1.17)

Pathways:
  Steroid hormone biosynthesis (map00140)

Classification:
  Compounds with biological roles > Steroids > 19-Carbon atoms > Androstane derivatives
  Lipids > ST  Sterol lipids > ST02 Steroids > ST0202 C19 steroids (androgens) and derivatives

Cross-references:
  CAS: 53-42-9
  PubChem: 7015
  ChEBI: 28195
  LIPIDMAPS: LMST02020059
  PDB-CCD: AE2[PDBj]
  J-GLOBAL: J4.146G
